Organism: Mus musculus
Source: PhosphoSitePlus disease-associated sites

Proteins with increased modification (4):
- Mapk1 (mitogen-activated protein kinase 1): T183-p increased; Y185-p increased; PMID 19934324
- Mapk3 (mitogen-activated protein kinase 3): T203-p increased; Y205-p increased; PMID 19934324
- Pdpk1 (3-phosphoinositide dependent protein kinase 1): S244-p increased; PMID 19934324
- Stat3 (signal transducer and activator of transcription 3): Y705-p increased; PMID 19934324

Disease: cancer, squamous cell carcinoma
